MNXR202415: reaction in the MetaNetX namespace

Reaction: picrinine + S-adenosyl-L-methionine = S-adenosyl-L-homocysteine + ervincine + H(+)
Mass and charge balanced.

The same reaction in each source database:
- Rhea 76143: picrinine + S-adenosyl-L-methionine = ervincine + S-adenosyl-L-homocysteine + H(+)
